A KEGG module

## Required orthologs, block by block
1) complex of DNA-repair protein XRCC1 (XRCC1, K10803) + protein mono-ADP-ribosyltransferase 3/4 (PARP3_4, K10798) + [DNA polymerase beta (POLB, K02330) or DNA polymerase lambda (POLL, K03512) or DNA polymerase IV (POL4, K10981)] + DNA ligase 3 (LIG3, K10776) + [AP endonuclease 1 (APEX1, K10771) or AP endonuclease 2 (APEX2, K10772)] Genes: human XRCC1, PARP2, PARP3, PARP1, PARP4, POLB, POLL, LIG3, APEX1, APEX2; budding yeast POL4, APN1, APN2; Arabidopsis ATXRCC1, PARP2, AT5G22470, Pol{lambda}, AT4G36050.

## Logical definition
K10803+K10798+(K02330,K03512,K10981)+K10776+(K10771,K10772)

The module described above: BER complex
KEGG module M00296
Type: Structural complex Pathway ko03410 Brite ko03400 Reference module
This entry has been withdrawn from the current release.
